Biosynthesis of LanII-23 in Pseudomonas ogarae 

Organism: Pseudomonas ogarae  (NCBI taxon 1114970)
Biosynthetic class: ribosomal, RiPP (RiPP type Lanthipeptide)
Locus: MRCR01000043.1, positions 33274-36598. Evidence linking the locus to the compound: Heterologous expression [doi:10.1038/s41467-022-33890-w]
Annotation: completeness complete, quality low, entry pending.

Compounds
- LanII-23: C275H400N78O84S8, 6395.7000 Da; class Macrocyclic; moieties dehydroamino acids, Lanthionine linkages; structure evidence: Mass spectrometry [doi:10.1038/s41467-022-33890-w]; Chemical derivatisation [doi:10.1038/s41467-022-33890-w]

Genes, in cluster order
- BSG18_40490 (PBJ19532.1; 51 aa, + strand): hypothetical protein
- BSG18_40500 (PBJ19533.1; 1027 aa, + strand): Lanthionine synthetase C-like protein. predicted role: biosynthetic; domains DUF4135, LANC_like

References: doi:10.1038/s41467-022-33890-w